Reaction catalysed:
- an N(6)-methyladenosine in mRNA + 2-oxoglutarate + O2 = an adenosine in mRNA + formaldehyde + succinate + CO2
Rhea reactions: an N(6)-methyladenosine in mRNA + 2-oxoglutarate + O2 = an adenosine in mRNA + formaldehyde + succinate + CO2 (RHEA:49520)
Cofactors recorded on its proteins: Fe(2+) (17)

Swiss-Prot proteins (17 in 12 organisms):
- Arabidopsis thaliana (Mouse-ear cress): ALKBH10B (Q9ZT92), ALKBH9B (Q9SL49)
- Bos taurus (Bovine): ALKBH5 (E1BH29)
- Canis lupus familiaris (Dog) (Canis familiaris): FTO (F1PLN3)
- Cryphonectria parasitica (strain ATCC 38755 / EP155): ALKBH (A0A9P4XUZ4)
- Danio rerio (Zebrafish) (Brachydanio rerio): alkbh5 (Q08BA6)
- Homo sapiens (Human): ALKBH5 (Q6P6C2), FTO (Q9C0B1)
- Mus musculus (Mouse): Alkbh5 (Q3TSG4), Fto (Q8BGW1)
- Pongo abelii (Sumatran orangutan) (Pongo pygmaeus abelii): FTO (Q5R7X0)
- Pyricularia oryzae (strain 70-15 / ATCC MYA-4617 / FGSC 8958) (Rice blast fungus) (Magnaporthe oryzae): ALKB1 (G4MZ21)
- Rattus norvegicus (Rat): Alkbh5 (D3ZKD3), Fto (Q2A121)
- Xenopus laevis (African clawed frog): alkbh5 (Q6GPB5), fto (Q68F54)
- Xenopus tropicalis (Western clawed frog) (Silurana tropicalis): alkbh5 (Q66JG8)

This is EC 1.14.11.53, mRNA N(6)-methyladenine demethylase.
Class: Oxidoreductases (EC 1.-.-.-) > Acting on paired donors, with incorporation or reduction of molecular oxygen. The oxygen incorporated need not be derived from O2 (EC 1.14.-.-) > With 2-oxoglutarate as one donor, and incorporation of one atom each of oxygen into both donors (EC 1.14.11.-)
Comments:
- Catalyzes oxidative demethylation of mRNA N(6)-methyladenine.
- The FTO enzyme from human can also demethylate N(3)-methylthymine from single stranded DNA and N(3)-methyluridine from single stranded RNA with low activity.
